Data on one enzyme class from the literature (BRENDA) (part 4 of 4)
Reaction: superoxide + reduced rubredoxin + 2 H+ = H2O2 + oxidized rubredoxin

Cloning:
- cloning of the desulfoferrodoxin, encoded adjacent to a gene encoding a type I rubredoxin forming a single transcriptional unit; Desulfovibrio vulgaris [Pinto 2010]
- DNA and amino acid sequence analysis, phylogenetic tree; Archaeoglobus fulgidus, Treponema pallidum, Desulfarculus baarsii, Nanoarchaeum equitans, Pyrococcus furiosus, Desulfovibrio desulfuricans [Pinto 2010]
- expressed as recombinant protein in Escherichia coli; Archaeoglobus fulgidus, Nanoarchaeum equitans [Todorovic 2009]
- expression in Escherichia coli; Pyrococcus furiosus, Treponema pallidum, Desulfarculus baarsii, Archaeoglobus fulgidus, Clostridium acetobutylicum [Jenney 1999, Jovanovic 2000, Lombard 2000, Abreu 2000, Riebe 2007]
- expression in Escherichia coli strain BL21(DE3); Megalodesulfovibrio gigas [Almeida 2013]
- expression in Escherichia coli strain BL21-Gold (DE3); Giardia intestinalis [Testa 2011]
- expression of class I Dfx, phylogenetic analysis; Methanothermobacter thermautotrophicus, Desulfarculus baarsii [Pereira 2007]
- expression of class II Nlr and of class I Dfx, phylogenetic analysis; Archaeoglobus fulgidus [Pereira 2007]
- expression of class II Nlr, phylogenetic analysis; Pyrococcus furiosus, Thermotoga maritima [Pereira 2007]
- expression of class III enzyme in Escherichia coli, phylogenetic analysis; Treponema pallidum [Pereira 2007]
- expression of Dfx in Escherichia coli strain BL21; Archaeoglobus fulgidus [Rodrigues 2007]
- expression of wild-type and mutant enzymes in Escherichia coli strain XL2Blue; Nanoarchaeum equitans [Rodrigues 2008]
- expression of wild-type and mutant SORs, and of rubredoxin in Escherichia coli strain BL21(DE3); Desulfarculus baarsii [Bonnot 2011]
- gene dsr, expression of class II Nlr in Escherichia coli, phylogenetic analysis; Megalodesulfovibrio gigas [Pereira 2007]
- gene nlr, DNA and amino acid sequence determination and analysis, subcloning in Escherichia coli strain XL-2 Blue, expression in Escherichia coli strain BL21(DE3); Ignicoccus hospitalis [Pinho 2010]
- gene rbo, expression of class I Dfx, phylogenetic analysis; Desulfovibrio vulgaris [Pereira 2007]
- gene sor, complementation of the Escherichia coli QC2375 mutant strain; Desulfarculus baarsii [Mathe 2007]
- overexpression in Escherichia coli strain BL21(DE3)-Gold; Archaeoglobus fulgidus [Bandeiras 2010]
- overexpression of His-tagged enzyme in Escherichia coli strain BL21(DE3); Treponema denticola [Caranto 2012]
- PfSOR, synthesis of an artificial DNA sequence (referred to as SOR-as) based on the PfSOR gene sequence No AE010234 and on codon bias of Bombyx mori and expression as FLAG-tagged enzyme in transgenic Bombyx mori strain A4SOR and in Bombyx mori BmE cells, the A4SOR insertion occurs on chromosome 10 in an intergenic region separated from the nearest genes to the left and right by 22 and 47 kb, respectively, Non-diapausing DZ embryos are microinjected with pb-A4SOR. Construction of vector 1180-hr3-A4P-Flag-SOR-His-SV4 and functionalrecombinant overexpression of C-terminally His-tagged enzyme, RT-PCR enzyme expression analysis and patterns in recombinant cells and transgenic in 8-day-old eggs, hatched silkworms, first instar molts, second instar larvae, second instar molts, third instar larvae, third instar molts, fourth instar larvae, fourth instar molts, fifth instar larvae, wandering silkworm, and pupae, overview; Pyrococcus furiosus [Jiang 2017]
- phylogenetic analysis; Desulfovibrio desulfuricans [Pereira 2007]
- recombinant expression; Desulfarculus baarsii [Bonnot 2010]
- the enzyme can be produced as a functional enzyme in planta and that plants producing SOR have enhanced tolerance to heat, light, and chemically induced reactive oxygen species; Pyrococcus furiosus [Im 2009]
- the enzyme is heterologously overexpressed in Escherichia coli; Methanosarcina mazei [Krätzer 2011]

Purification:
- isolation of center I and II; Megalodesulfovibrio gigas [Pinto 2010]
- native and recombinant enzyme; Archaeoglobus fulgidus [Abreu 2000]
- recombinant Dfx from Escherichia coli strain BL21 by anion exchange chromatography, ultrafiltration, and gel filtration; Archaeoglobus fulgidus [Rodrigues 2007]
- recombinant enzyme; Pyrococcus furiosus, Treponema pallidum, Archaeoglobus fulgidus [Jenney 1999, Jovanovic 2000, Rodrigues 2007]
- recombinant enzyme from Escherichia coli by anion exchange chromatography, ultrafiltration, and gel filtration; Ignicoccus hospitalis [Pinho 2010]
- recombinant enzyme from Escherichia coli strain BL21(DE3) by ultracentrifugation, anion exchange chromatography, and gel filtration; Megalodesulfovibrio gigas [Almeida 2013]
- recombinant enzyme with a fully oxidized metal center I; Desulfarculus baarsii [Bonnot 2010]
- recombinant enzyme, gel filtration, anion exchange; Desulfarculus baarsii [Lombard 2000]
- recombinant His-tagged enzyme from Escherichia coli strain BL21(DE3) by anion exchange and metal-chelate affinity chromatography; Treponema denticola [Caranto 2012]
- recombinant His-tagged enzyme to homogeneity from Escherichia coli strain BL21-Gold (DE3) by nickel affinity chromatography, gel filtration and cleavage of the His-tag, followed by a second time nickel affinity chromatography and gel filtration; Giardia intestinalis [Testa 2011]
- recombinant wild-type and mutant SORs, and rubredoxin from Escherichia coli strain BL21(DE3) to homogeneity by anion exchange chromatography and gel filtration; Desulfarculus baarsii [Bonnot 2011]
- so far there is no suitable enzymatic assay for monitoring the purification from cell extracts; Desulfarculus baarsii [Niviere 2002]
- wild-type and E47A and K48A mutant; Desulfovibrio vulgaris [Emerson 2002]
- wild-type and E47A and K48I mutant enzyme; Desulfarculus baarsii [Lombard 2001]

Application:
- agriculture (expression in Nicotiana tabacum as fusion protein with green fluorescent protein. Enzyme construct localizes to cytosol and nucleus. Enzyme retains its function and heat stability. Plant cells expressing the enzyme show enhanced survival at high temperatures); Pyrococcus furiosus [Im 2005]

Organism:
- enzyme protects from exposure to superoxide but not hydrogen peroxide; Desulfovibrio vulgaris [Lumppio 2001]

Enzyme: EC 1.15.1.2: superoxide reductase.
Names used:
- Dfx belongs to the class I of superoxide reductases, while Nlr belongs to the class II superoxide reductases; Archaeoglobus fulgidus [Pereira 2007]
- superoxide reductases, SORs, constitute a family of enzymes that are able to scavenge superoxide anion through its reduction only, distinct from superoxide dismutases; Ignicoccus hospitalis [Pinho 2010]
- the enzyme belongs to the class I of superoxide reductases; Desulfovibrio desulfuricans, Desulfarculus baarsii, Desulfovibrio vulgaris [Pereira 2007]
- the enzyme belongs to the class II of superoxide reductases; Methanothermobacter thermautotrophicus, Megalodesulfovibrio gigas, Pyrococcus furiosus, Thermotoga maritima [Pereira 2007]
- the enzyme belongs to the class III of superoxide reductases; Treponema pallidum [Pereira 2007]
- 1Fe SOR; Pyrococcus furiosus [Dey 2007]
- 1Fe-SOR; Nanoarchaeum equitans, Archaeoglobus fulgidus, Ignicoccus hospitalis, Treponema pallidum, Pyrococcus furiosus, Thermotoga maritima, Pyrococcus horikoshii, Giardia intestinalis, Dosidicus gigas [Rodrigues 2008, Todorovic 2009, Pinho 2010, Pinto 2010, Sousa 2015, Sheng 2014]
- 1Fe-superoxide reductase; Archaeoglobus fulgidus, Nanoarchaeum equitans [Todorovic 2009]
- 2Fe-SOR; Desulfovibrio vulgaris, Archaeoglobus fulgidus, Desulfarculus baarsii, Desulfovibrio desulfuricans [Huang 2007, Pinto 2010, Sheng 2014]
- class I SOR; Desulfovibrio vulgaris, Desulfovibrio desulfuricans, Archaeoglobus fulgidus, Desulfarculus baarsii [Folgosa 2011, Sheng 2014]
- class I superoxide reductase; Desulfovibrio vulgaris [Folgosa 2011]
- class II SOR; Archaeoglobus fulgidus, Dosidicus gigas, Pyrococcus furiosus, Thermotoga maritima, Pyrococcus horikoshii, Nanoarchaeum equitans, Ignicoccus hospitalis, Treponema pallidum [Sheng 2014]
- cytochrome c–superoxide oxidoreductase; Methanosarcina mazei [Krätzer 2011]
- desulfoferrodoxin; Desulfarculus baarsii, Archaeoglobus fulgidus, Desulfovibrio desulfuricans, Desulfovibrio vulgaris, Clostridium acetobutylicum [Lombard 2000, Rodrigues 2007, Pereira 2007, Riebe 2007]
- Dfx; Archaeoglobus fulgidus, Desulfovibrio desulfuricans, Desulfarculus baarsii, Desulfovibrio vulgaris, Clostridium acetobutylicum [Rodrigues 2007, Pereira 2007, Riebe 2007, Pinto 2010]
- Fe-SOR; Desulfarculus baarsii [Kovacs 2007]
- GiSOR; Giardia intestinalis [Sousa 2015]
- MM_0632 (locus name); Methanosarcina mazei [Krätzer 2011]
- neelaredoxin; Treponema pallidum, Archaeoglobus fulgidus, Methanothermobacter thermautotrophicus, Megalodesulfovibrio gigas, Pyrococcus furiosus, Thermotoga maritima, Nanoarchaeum equitans [Jovanovic 2000, Rodrigues 2005, Pereira 2007, Rodrigues 2008, Bandeiras 2010, Pinto 2010, Lakhal 2011]
- neelaredoxin-type SOR; Ignicoccus hospitalis [Pinho 2010]
- Nlr; Methanothermobacter thermautotrophicus, Megalodesulfovibrio gigas, Treponema pallidum, Pyrococcus furiosus, Archaeoglobus fulgidus, Thermotoga maritima, Nanoarchaeum equitans, Ignicoccus hospitalis [Pereira 2007, Rodrigues 2008, Bandeiras 2010, Pinho 2010]
- PfSOR; Pyrococcus furiosus [Jiang 2017]
- rubredoxin oxidoreductase; Methanothermobacter thermautotrophicus, Desulfovibrio desulfuricans, Megalodesulfovibrio gigas, Treponema pallidum, Pyrococcus furiosus, Archaeoglobus fulgidus, Desulfarculus baarsii, Desulfovibrio vulgaris, Thermotoga maritima [Pereira 2007]
- SOR; Methanothermobacter thermautotrophicus, Desulfovibrio desulfuricans, Megalodesulfovibrio gigas, Treponema pallidum, Pyrococcus furiosus, Archaeoglobus fulgidus, Desulfarculus baarsii, Desulfovibrio vulgaris, Thermotoga maritima, Treponema palladium, Clostridium acetobutylicum, Nanoarchaeum equitans, Pyrococcus horikoshii, Treponema denticola, Giardia intestinalis, Ignicoccus hospitalis, Dosidicus gigas [Pereira 2007, Brines 2007, Riebe 2007, Dey 2007, Rodrigues 2008, Todorovic 2009, Bandeiras 2010, Pinto 2010, Bonnot 2010, Bonnot 2011, Grunden 2005, Folgosa 2011, Caranto 2012, Almeida 2013, Testa 2011, Horch 2014a, Sousa 2015, Bonnot 2014, Sheng 2014, Adams 2001, Horch 2014b]
- superoxide reductase; Desulfarculus baarsii [Bonnot 2011]
- TM0658; Thermotoga maritima [Lakhal 2011]
- two-iron superoxide reductase; Desulfovibrio vulgaris, Desulfarculus baarsii [Huang 2007, Bonnot 2011]
- Zn/Fe-SOR; Desulfovibrio vulgaris [Folgosa 2011]

References:
[Jenney 1999] Jenney, F.E., Jr.; Verhagen, M.F.J.M.; Cui, X.; Adams, M.W.W. Anaerobic microbes: oxygen detoxification without superoxide dismutase (1999), Science, 286, 306-309.
[Jovanovic 2000] Jovanovic, T.; Ascenso, C.; Hazlett, K.R.O.; Sikkink, R.; Krebs, C.; Litwiller, R.; Benson, L.M.; Moura, I.; Moura, J.J.G.; Radolf, J.D.; Huynh, B.H.; Naylor, S.; Rusnak, F. Neelaredoxin, an iron-binding protein from the syphilis spirochete, Treponema pallidum, is a superoxide reductase (2000), J. Biol. Chem., 275, 28439-28448.
[Lombard 2000] Lombard, M.; Fontecave, M.; Touati, D.; Niviere, V. Reaction of the desulfoferrodoxin from Desulfoarculus baarsii with superoxide anion. Evidence for a superoxide reductase activity (2000), J. Biol. Chem., 275, 115-121.
[Abreu 2000] Abreu, I.A.; Saraiva, L.M.; Carita, J.; Huber, H.; Stetter, K.O.; Cabelli, D.; Teixeira, M. Oxygen detoxification in the strict anaerobic archaeon Archaeoglobus fulgidus: superoxide scavenging by Neelaredoxin (2000), Mol. Microbiol., 38, 322-334.
[Lombard 2001] Lombard, M.; Houee-Levin, C.; Touati, D.; Fontecave, M.; Niviere, V. Superoxide reductase from Desulfoarculus baarsii: reaction mechanism and role of glutamate 47 and lysine 48 in catalysis (2001), Biochemistry, 40, 5032-5040.
[Lumppio 2001] Lumppio, H.L.; Shenvi, N.V.; Summers, A.O.; Voordouw, G.; Kurtz, D.M., Jr. Rubrerythrin and rubredoxin oxidoreductase in Desulfovibrio vulgaris: a novel oxidative stress protection system (2001), J. Bacteriol., 183, 101-108.
[Niviere 2002] Niviere, V.; Lombard, M. Superoxide reductase from Desulfoarculus baarsii (2002), Methods Enzymol., 349, 123-129.
[Emerson 2002] Emerson, J.P.; Coulter, E.D.; Cabelli, D.E.; Phillips, R.S.; Kurtz, D.M., Jr. Kinetics and mechanism of superoxide reduction by two-iron superoxide reductase from Desulfovibrio vulgaris (2002), Biochemistry, 41, 4348-4357.
[Rodrigues 2005] Rodrigues, J.V.; Abreu, I.A.; Saraiva, L.M.; Teixeira, M. Rubredoxin acts as an electron donor for neelaredoxin in Archaeoglobus fulgidus (2005), Biochem. Biophys. Res. Commun., 329, 1300-1305.
[Im 2005] Im, Y.J.; Ji, M.; Lee, A.M.; Boss, W.F.; Grunden, A.M. Production of a thermostable archaeal superoxide reductase in plant cells (2005), FEBS Lett., 579, 5521-5526.
[Rodrigues 2007] Rodrigues, J.V.; Saraiva, L.M.; Abreu, I.A.; Teixeira, M.; Cabelli, D.E. Superoxide reduction by Archaeoglobus fulgidus desulfoferrodoxin: comparison with neelaredoxin (2007), J. Biol. Inorg. Chem., 12, 248-256.
[Kovacs 2007] Kovacs, J.A.; Brines, L.M. Understanding how the thiolate sulfur contributes to the function of the non-heme iron enzyme superoxide reductase (2007), Acc. Chem. Res., 40, 501-509.
[Huang 2007] Huang, V.W.; Emerson, J.P.; Kurtz, D.M. Reaction of Desulfovibrio vulgaris two-iron superoxide reductase with superoxide: insights from stopped-flow spectrophotometry (2007), Biochemistry, 46, 11342-11351.
[Pereira 2007] Pereira, A.S.; Tavares, P.; Folgosa, F.; Almeida, R.M.; Moura, I.; Moura, J.J. Superoxide reductases (2007), Eur. J. Inorg. Chem., 2007, 2569-2581.
[Brines 2007] Brines, L.M.; Kovacs, J.A. Understanding the mechanism of superoxide reductase promoted reduction of superoxide (2007), Eur. J. Inorg. Chem., 2007, 29-38.
[Riebe 2007] Riebe, O.; Fischer, R.J.; Bahl, H. Desulfoferrodoxin of Clostridium acetobutylicum functions as a superoxide reductase (2007), FEBS Lett., 581, 5605-5610.
[Dey 2007] Dey, A.; Jenney, F.E.; Adams, M.W.; Johnson, M.K.; Hodgson, K.O.; Hedman, B.; Solomon, E.I. Sulfur K-edge X-ray absorption spectroscopy and density functional theory calculations on superoxide reductase: role of the axial thiolate in reactivity (2007), J. Am. Chem. Soc., 129, 12418-12431.
[Mathe 2007] Mathe, C.; Weill, C.O.; Mattioli, T.A.; Berthomieu, C.; Houee-Levin, C.; Tremey, E.; Niviere, V. Assessing the role of the active-site cysteine ligand in the superoxide reductase from Desulfoarculus baarsii (2007), J. Biol. Chem., 282, 22207-22216.
[Rodrigues 2008] Rodrigues, J.V.; Victor, B.L.; Huber, H.; Saraiva, L.M.; Soares, C.M.; Cabelli, D.E.; Teixeira, M. Superoxide reduction by Nanoarchaeum equitans neelaredoxin, an enzyme lacking the highly conserved glutamate iron ligand (2008), J. Biol. Inorg. Chem., 13, 219-228.
[Todorovic 2009] Todorovic, S.; Rodrigues, J.V.; Pinto, A.F.; Thomsen, C.; Hildebrandt, P.; Teixeira, M.; Murgida, D.H. Resonance Raman study of the superoxide reductase from Archaeoglobus fulgidus, E12 mutants and a natural variant (2009), Phys. Chem. Chem. Phys., 11, 1809-1815.
[Bandeiras 2010] Bandeiras, T.M.; Romao, C.V.; Rodrigues, J.V.; Teixeira, M.; Matias, P.M. Purification, crystallization and X-ray crystallographic analysis of Archaeoglobus fulgidus neelaredoxin (2010), Acta Crystallogr. Sect. F, 66, 316-319.
[Pinho 2010] Pinho, F.G.; Romao, C.V.; Pinto, A.F.; Saraiva, L.M.; Huber, H.; Matias, P.M.; Teixeira, M.; Bandeiras, T.M. Cloning, purification, crystallization and X-ray crystallographic analysis of Ignicoccus hospitalis neelaredoxin (2010), Acta Crystallogr. Sect. F, 66, 605-607.
[Pinto 2010] Pinto, A.; Rodrigues, J.; Teixeira, M. Reductive elimination of superoxide: Structure and mechanism of superoxide reductases (2010), Biochim. Biophys. Acta, 1804, 285-297.
[Bonnot 2010] Bonnot, F.; Houee-Levin, C.; Favaudon, V.; Niviere, V. Photochemical processes observed during the reaction of superoxide reductase from Desulfoarculus baarsii with superoxide. Re-evaluation of the reaction mechanism (2010), Biochim. Biophys. Acta, 1804, 762-767.
[Bonnot 2011] Bonnot, F.; Duval, S.; Lombard, M.; Valton, J.; Houee-Levin, C.; Niviere, V. Intermolecular electron transfer in two-iron superoxide reductase: a putative role for the desulforedoxin center as an electron donor to the iron active site (2011), J. Biol. Inorg. Chem., 16, 889-898.
[Grunden 2005] Grunden, A.M.; Jenney, F.E.; Ma, K.; Ji, M.; Weinberg, M.V.; Adams, M.W. In vitro reconstitution of an NADPH-dependent superoxide reduction pathway from Pyrococcus furiosus (2005), Appl. Environ. Microbiol., 71, 1522-1530.
[Im 2009] Im, Y.J.; Ji, M.; Lee, A.; Killens, R.; Grunden, A.M.; Boss, W.F. Expression of Pyrococcus furiosus superoxide reductase in Arabidopsis enhances heat tolerance (2009), Plant Physiol., 151, 893-904.
[Folgosa 2011] Folgosa, F.; Cordas, C.M.; Santos, J.A.; Pereira, A.S.; Moura, J.J.; Tavares, P.; Moura, I. New spectroscopic and electrochemical insights on a class I superoxide reductase: evidence for an intramolecular electron-transfer pathway (2011), Biochem. J., 438, 485-494.
[Caranto 2012] Caranto, J.D.; Gebhardt, L.L.; MacGowan, C.E.; Limberger, R.J.; Kurtz, D.M. Treponema denticola superoxide reductase: in vivo role, in vitro reactivities, and a novel [Fe(Cys)(4)] site (2012), Biochemistry, 51, 5601-5610.
[Almeida 2013] Almeida, R.M.; Turano, P.; Moura, I.; Moura, J.J.; Pauleta, S.R. Superoxide reductase: different interaction modes with its two redox partners (2013), ChemBioChem, 14, 1858-1866.
[Krätzer 2011] Krätzer, C.; Welte, C.; Dörner, K.; Friedrich, T.; Deppenmeier, U. Methanoferrodoxin represents a new class of superoxide reductase containing an iron-sulfur cluster (2011), FEBS J., 278, 442-451.
[Testa 2011] Testa, F.; Mastronicola, D.; Cabelli, D.E.; Bordi, E.; Pucillo, L.P.; Sarti, P.; Saraiva, L.M.; Giuffre, A.; Teixeira, M. The superoxide reductase from the early diverging eukaryote Giardia intestinalis (2011), Free Radic. Biol. Med., 51, 1567-1574.
[Horch 2014a] Horch, M.; Pinto, A.F.; Utesch, T.; Mroginski, M.A.; Romao CV, Teixeira M, Hildebrandt P, Zebger I. Reductive activation and structural rearrangement in superoxide reductase: a combined infrared spectroscopic and computational study (2014), Phys. Chem. Chem. Phys., 16, 14220-14230.
[Sousa 2015] Sousa, C.M.; Carpentier, P.; Matias, P.M.; Testa, F.; Pinho, F.; Sarti, P.; Giuffre, A.; Bandeiras, T.M.; Romao, C.V. Superoxide reductase from Giardia intestinalis structural characterization of the first SOR from a eukaryotic organism shows an iron centre that is highly sensitive to photoreduction (2015), Acta Crystallogr. Sect. D, 71, 2236-2247 .
[Bonnot 2014] Bonnot, F.; Tremey, E.; von Stetten, D.; Rat, S.; Duval, S.; Carpentier, P.; Clemancey, M.; Desbois, A.; Niviere, V. Formation of high-valent iron-oxo species in superoxide reductase characterization by resonance Raman spectroscopy (2014), Angew. Chem. Int. Ed. Engl., 53, 5926-5930 .
[Sheng 2014] Sheng, Y.; Abreu, I.; Cabelli, D.; Maroney, M.; Miller, A.; Teixeira, M.; Valentine, J. Superoxide dismutases and superoxide reductases (2014), Chem. Rev., 114, 3854-3918 .
[Jiang 2017] Jiang, L.; Huang, C.; Wang, B.; Guo, H.; Sun, Q.; Xia, F.; Xu, G.; Xia, Q. Enhanced heat tolerance in transgenic silkworm via overexpression of Pyrococcus furiosus superoxide reductase (2017), Insect Biochem. Mol. Biol., 92, 40-44 .
[Adams 2001] Adams, M.; Holden, J.; Menon, A.; Schut, G.; Grunden, A.; Hou, C.; Hutchins, A.; Jenney F.E., J.; Kim, C.; Ma, K.; Pan, G.; Roy, R.; Sapra, R.; Story, S.; Verhagen, M. Key role for sulfur in peptide metabolism and in regulation of three hydrogenases in the hyperthermophilic archaeon Pyrococcus furiosus (2001), J. Bacteriol., 183, 716-724 .
[Horch 2014b] Horch, M.; Pinto, A.; Mroginski, M.; Teixeira, M.; Hildebrandt, P.; Zebger, I. Metal-induced histidine deprotonation in biocatalysis? Experimental and theoretical insights into superoxide reductase (2014), RSC Adv., 4, 54091-54095 .
[Lakhal 2011] Lakhal, R.; Auria, R.; Davidson, S.; Ollivier, B.; Durand, M.; Dolla, A.; Hamdi, M.; Combet-Blanc, Y. Oxygen uptake rates in the hyperthermophilic anaerobe Thermotoga maritima grown in a bioreactor under controlled oxygen exposure Clues to its defence strategy against oxidative stress (2011), Arch. Microbiol., 193, 429-438 .